Kinetic measurements of one enzymatic reaction
Zea mays: cytokinin dehydrogenase (EC 1.5.99.12), CKX1 (Q9T0N8). Source: Catalytic reaction of cytokinin dehydrogenase: preference fro quinones as electron acceptors (PMID 14965342).
  forward direction; rate law Ternary Complex Mechanism; recombinant; pH 6.5, 37 °C; concentration(N6-(delta2-Isopentenyl)-adenine) 0.00015 M, kcat 1.4 s^-1, concentration(Scopoletin) 0.0005 M, concentration(unknown compound) 4.5e-09 to 7.3e-07 M
  forward direction; rate law Ternary Complex Mechanism; recombinant; pH 8, 37 °C; concentration(Scopoletin) 0.0005 M, concentration(unknown compound) 4.5e-09 to 7.3e-07 M, concentration(N6-(delta2-Isopentenyl)-adenine) 0.00015 M, kcat 1.1 s^-1

Reaction: H2O + Scopoletin + N6-(delta2-Isopentenyl)-adenine <-> Adenine + Reduced acceptor + 3-Methylbut-2-enal (SABIO-RK)
MetaNetX Reaction: MNXR132867